RHEA:45080: dapdiamide synthase

Enzyme classification: EC 6.3.2.47, dapdiamide synthase
Equation: 3-[[[(2R,3R)-3-carboxyoxiran-2-yl]carbonyl]amino]-L-alanine + L-valine + ATP = dapdiamide E + ADP + phosphate + H(+)
Left side:
- 3-[[[(2R,3R)-3-carboxyoxiran-2-yl]carbonyl]amino]-L-alanine [3-amino-N-(trans-3-carbamoyloxirane-2-carbonyl)-L-alanine zwitterion]: CHEBI:84913; formula C7H11N3O5, charge 0; SMILES NC(=O)[C@@H]1O[C@H]1C(=O)N[C@@H](C[NH3+])C(=O)[O-]
- L-valine [L-valine zwitterion]: CHEBI:57762; formula C5H11NO2, charge 0; SMILES CC(C)[C@H]([NH3+])C(=O)[O-]
- ATP [ATP(4−)]: CHEBI:30616; formula C10H12N5O13P3, charge -4; SMILES Nc1ncnc2c1ncn2[C@@H]1O[C@H](COP(=O)([O-])OP(=O)([O-])OP(=O)([O-])[O-])[C@@H](O)[C@H]1O
Right side:
- dapdiamide E [dapdiamide E zwitterion]: CHEBI:84912; formula C12H20N4O6, charge 0; SMILES CC(C)[C@H](NC(=O)[C@H](C[NH3+])NC(=O)[C@@H]1O[C@H]1C(N)=O)C(=O)[O-]
- ADP [ADP(3−)]: CHEBI:456216; formula C10H12N5O10P2, charge -3; SMILES Nc1ncnc2c1ncn2[C@@H]1O[C@H](COP(=O)([O-])OP(=O)([O-])[O-])[C@@H](O)[C@H]1O
- phosphate [hydrogenphosphate]: CHEBI:43474; formula HO4P, charge -2; SMILES O=P([O-])([O-])O
- H(+) [hydron]: CHEBI:15378; formula H, charge 1; SMILES [H+]
Reaction SMILES (left to right): NC(=O)[C@@H]1O[C@H]1C(=O)N[C@@H](C[NH3+])C(=O)[O-].CC(C)[C@H]([NH3+])C(=O)[O-].NC1=NC=NC2=C1N=CN2[C@@H]1O[C@H](COP(=O)([O-])OP(=O)([O-])OP(=O)([O-])[O-])[C@@H](O)[C@H]1O>>CC(C)[C@H](NC(=O)[C@H](C[NH3+])NC(=O)[C@@H]1O[C@H]1C(N)=O)C(=O)[O-].NC1=NC=NC2=C1N=CN2[C@@H]1O[C@H](COP(=O)([O-])OP(=O)([O-])[O-])[C@@H](O)[C@H]1O.O=P([O-])([O-])O.[H+]
Status: approved, chemically balanced.
Cross-references: MetaCyc RXN-16991; KEGG R10941

Enzymes curated in Swiss-Prot (1 proteins, 1 organisms):
- Enterobacter agglomerans (Erwinia herbicola) (Pantoea agglomerans): ddaF, Dapdiamide A synthase (E2JA31; experimental; PMID:20945916)

Literature: PMID:20945916, PMID:19807062
